# L-Ribulose 5-phosphate
KEGG compound C01101

## Properties
Formula: C5H11O8P
Exact mass: 230.0192
Mol weight: 230.11

## Reactions
ATP + L-Ribulose <=> ADP + L-Ribulose 5-phosphate (R02439, EC 2.7.1.16)
L-Ribulose 5-phosphate <=> L-Xylulose 5-phosphate (R03244, EC 5.1.3.22)
L-Ribulose 5-phosphate <=> D-Xylulose 5-phosphate (R05850, EC 5.1.3.4)

## Pathways
Pentose and glucuronate interconversions (map00040)
Ascorbate and aldarate metabolism (map00053)
Metabolic pathways (map01100)
Microbial metabolism in diverse environments (map01120)

## Modules
Ascorbate degradation, ascorbate => D-xylulose-5P (M00550)

## Cross-references
CAS: 2922-69-2
PubChem: 4335
ChEBI: 17666
KNApSAcK: C00019543
PDB-CCD: HMS[PDBj]
J-GLOBAL: J974.176C
